(R)-lactate:quinone 2-oxidoreductase
KEGG reaction R11591

## Equation
(R)-Lactate + Quinone <=> Pyruvate + Hydroquinone

## Compounds
  Pyruvate (C00022, C3H4O3)
  (R)-Lactate (C00256, C3H6O3)
  Quinone (C15602)
  Hydroquinone (C15603)

## Substrate-product pairs
  Pyruvate / (R)-Lactate (RC00044)

## Pathways
  Pyruvate metabolism (map00620)
  Metabolic pathways (map01100)

## Enzymes
  D-lactate dehydrogenase (quinone) (EC 1.1.5.12)

## Orthologs
  D-lactate dehydrogenase (quinone) (dld, K03777): E. coli dld

## Cross-references
  RHEA: 51471
